EC 2.5.1.15: dihydropteroate synthase

Other names: DHPS; dihydropteroate diphosphorylase; dihydropteroate pyrophosphorylase
Class: Transferases (EC 2.-.-.-) > Transferring alkyl or aryl groups, other than methyl groups (EC 2.5.-.-) > Transferring alkyl or aryl groups, other than methyl groups (EC 2.5.1.-)
Reaction catalysed:
- (7,8-dihydropterin-6-yl)methyl diphosphate + 4-aminobenzoate = 7,8-dihydropteroate + diphosphate
Rhea reactions: (7,8-dihydropterin-6-yl)methyl diphosphate + 4-aminobenzoate = 7,8-dihydropteroate + diphosphate (RHEA:19949)
Comments:
- The enzyme participates in the biosynthetic pathways for folate (in bacteria, plants and fungi) and methanopterin (in archaea).
- The enzyme exists in varying types of multifunctional proteins in different organisms.
- The enzyme from the plant Arabidopsis thaliana also harbors the activity of EC 2.7.6.3, while the enzyme from yeast Saccharomyces cerevisiae is trifunctional with the two above mentioned activities as well as EC 4.1.2.25.
Cofactors recorded on its proteins: Mg(2+) (53), FAD (1), FMN (1)
Pathways recorded on its proteins:
- Cofactor biosynthesis; tetrahydrofolate biosynthesis; 7,8-dihydrofolate from 2-amino-4-hydroxy-6-hydroxymethyl-7,8-dihydropteridine diphosphate and 4-aminobenzoate (53)
- Cofactor biosynthesis; tetrahydrofolate biosynthesis; 2-amino-4-hydroxy-6-hydroxymethyl-7,8-dihydropteridine diphosphate from 7,8-dihydroneopterin triphosphate (15)
- Cofactor biosynthesis; tetrahydrofolylpolyglutamate biosynthesis (2)

Swiss-Prot proteins (53 in 49 organisms):
- Arabidopsis thaliana (Mouse-ear cress): CytHPPK/DHPS (Q1ENB6), MitHPPK/DHPS (Q9SZV3)
- Bacillus subtilis (strain 168): sul (P28822)
- Chlamydia caviae (strain ATCC VR-813 / DSM 19441 / 03DC25 / GPIC) (Chlamydophila caviae): folKP (Q821E2)
- Chlamydia muridarum (strain MoPn / Nigg): folKP (P82602)
- Chlamydia pneumoniae (Chlamydophila pneumoniae): folKP (Q9Z7E8)
- Chlamydia trachomatis serovar D (strain ATCC VR-885 / DSM 19411 / UW-3/Cx): folKP (O84619)
- Clostridium beijerinckii (strain ATCC 51743 / NCIMB 8052) (Clostridium acetobutylicum): Cbei_0206 (Q05621)
- Corynebacterium glutamicum (Brevibacterium saccharolyticum): sulI (P0C004)
- Dictyostelium discoideum (Social amoeba): fol1 (Q54YD9)
- Escherichia coli: sul1 (P0C002), sul2 (P0AC11), sul3 (C0HMD9)
- Escherichia coli (strain K12): folP (P0AC13)
- Escherichia coli O6:H1 (strain CFT073 / ATCC 700928 / UPEC): folP (P0AC14)
- Haemophilus influenzae (strain ATCC 51907 / DSM 11121 / KW20 / Rd): folP-A (P43776)
- Halobacterium salinarum (strain ATCC 700922 / JCM 11081 / NRC-1) (Halobacterium halobium): folP (Q9HS44)
- Haloferax volcanii (strain ATCC 29605 / DSM 3757 / JCM 8879 / NBRC 14742 / NCIMB 2012 / VKM B-1768 / DS2) (Halobacterium volcanii): folCP (D4GW05)
- Helicobacter pylori (strain ATCC 700392 / 26695) (Campylobacter pylori): folP (O25830)
- Mycobacterium bovis (strain ATCC BAA-935 / AF2122/97): folP1 (P0A579)
- Mycobacterium leprae (strain TN): folP1 (P0C0X1)
- Mycobacterium tuberculosis (strain ATCC 25618 / H37Rv): folP1 (P9WND1)
- Mycobacterium tuberculosis (strain CDC 1551 / Oshkosh): folP1 (P9WND0)
- Mycolicibacterium fortuitum (Mycobacterium fortuitum): sulI (Q49184)
- Neisseria meningitidis serogroup A / serotype 4A (strain DSM 15465 / Z2491): folP (Q9JT70)
- Neisseria meningitidis serogroup B (strain ATCC BAA-335 / MC58): folP (Q51161)
- Neisseria meningitidis serogroup C: folP (P57696)
- Pisum sativum (Garden pea) (Lathyrus oleraceus): MitHPPK/DHPS (O04862)
- Pneumocystis carinii: fol1 (P29251)
- Pseudomonas aeruginosa: sulI (P0C003)
- Saccharomyces cerevisiae (strain ATCC 204508 / S288c) (Baker's yeast): FOL1 (P53848)
- Schizosaccharomyces pombe (strain 972 / ATCC 24843) (Fission yeast): fol1 (Q4LB35)
- Shigella flexneri: sulII (P0AC12), folP (P0AC15)
- Staphylococcus aureus: folP (O05701)
- Staphylococcus aureus (strain COL): folP (Q5HIG1)
- Staphylococcus aureus (strain MRSA252): folP (Q6GJF7)
- Staphylococcus aureus (strain MSSA476): folP (Q6GBX4)
- Staphylococcus aureus (strain MW2): folP (Q8NXZ2)
- Staphylococcus aureus (strain Mu50 / ATCC 700699): folP (P64141)
- Staphylococcus aureus (strain N315): folP (P64142)
- Staphylococcus epidermidis (strain ATCC 12228 / FDA PCI 1200): folP (Q8CMT7)
- Staphylococcus epidermidis (strain ATCC 35984 / DSM 28319 / BCRC 17069 / CCUG 31568 / BM 3577 / RP62A): folP (Q5HRP0)
- Staphylococcus haemolyticus: folP (Q59919)
- Streptococcus pneumoniae (strain ATCC BAA-255 / R6): sulA (P59655)
- Streptococcus pneumoniae serotype 4 (strain ATCC BAA-334 / TIGR4): sulA (P05382)
- Streptococcus pyogenes: folP (P0C0G0)
- Streptococcus pyogenes serotype M1: folP (P0C0G1)
- Streptococcus pyogenes serotype M18 (strain MGAS8232): folP (Q8P152)
- Streptococcus pyogenes serotype M3 (strain ATCC BAA-595 / MGAS315): folP (P0DB08)
- Streptococcus pyogenes serotype M3 (strain SSI-1): folP (P0DB09)
- Streptococcus pyogenes serotype M6 (strain ATCC BAA-946 / MGAS10394): folP (Q5XCA8)
- Synechocystis sp. (strain ATCC 27184 / PCC 6803 / Kazusa): folP (P73248)
